# HSPB7
Organism: Homo sapiens
Identifier: Q9UBY9
Protein name: Heat shock protein beta-7

Regulation collected from pathway and interaction resources:
- HSPB8 (Heat shock protein beta-8) acts on HSPB7 [HINT, HPRD, HuRI, IntAct, Lit-BM-17, PhosphoPoint, SPIKE; PMID 14594798, 16189514, 25416956, 32296183]
- SMARCA4 (SWI/SNF-related matrix-associated actin-dependent regulator of chromatin subfamily A member 4) regulates transcription of HSPB7 [PAZAR; PMID 19505939]
- Binding partners, no direction known: CEP76 [HuRI, IntAct; PMID 25416956, 32296183]; FLNA [HINT, IntAct; PMID 33961781, 25416956, 32296183]; PLEKHF2 [HuRI, IntAct; PMID 25416956, 32296183]

Intercellular roles and location: intracellular